SLC25A20 (Homo sapiens): relations recorded in Recon X
These relations were computed from reaction records, so a cited paper may support only one of the underlying steps.

SLC25A20 catalyses a step that follows the step catalysed by AGPAT4 [PMID 6361812, 8132483, 14598172]; ATP1A1 [PMID 8833915, 9159180, 10456317, 10823827]; ATP1A2 [PMID 8833915, 9159180, 10456317, 10823827]; ATP1A3 [PMID 8833915, 9159180, 10456317, 10823827]; ATP1A4 [PMID 8833915, 9159180, 10456317, 10823827]; ATP1B1 [PMID 8833915, 9159180, 10456317, 10823827]; ATP1B2 [PMID 8833915, 9159180, 10456317, 10823827]; ATP1B3 [PMID 8833915, 9159180, 10456317, 10823827]; ATP1B4 [PMID 8833915, 9159180, 10456317, 10823827]; CFAP410 [PMID 1968061, 10823827]; CPT1A [PMID 1988962, 8214594, 8491807, 8496747, 9344464, 9399886 and 11 more]; CPT1B [PMID 1988962, 8214594, 8491807, 8496747, 9344464, 9399886 and 11 more]; CPT1C [PMID 1988962, 8214594, 8491807, 8496747, 14598172, 15060085 and 3 more]; CPT2 [PMID 1528846, 1988962, 7711730, 8214594, 8491807, 8496747 and 7 more]; CRAT [PMID 3759988, 7829107, 11257506, 14598172, 15464416]; CROT [PMID 2005, 7829107, 11356164, 15060085, 15464416, 20560540]; EGFR [PMID 6361812, 8132483, 14598172]; ELOVL2 [PMID 6361812, 8132483, 14598172]; ELOVL5 [PMID 6361812, 8132483, 14598172]; ELOVL6 [PMID 6361812, 8132483, 14598172]; ESCO1 [PMID 6361812, 8132483, 14598172]; ESCO2 [PMID 6361812, 8132483, 14598172]; GGH [PMID 2867095, 9614206, 10823827, 11375437]; HYAL3 [PMID 6361812, 8132483, 14598172]; LPGAT1 [PMID 6361812, 8132483, 14598172].
SLC25A20 catalyses a step that follows the step catalysed by MARK1 [PMID 1968061, 10823827]; MBOAT2 [PMID 6361812, 8132483, 14598172]; MBOAT7 [PMID 6361812, 8132483, 14598172]; OXSM [PMID 6361812, 8132483, 14598172]; PFKL [PMID 1968061, 10823827]; PFKM [PMID 1968061, 10823827]; PFKP [PMID 1968061, 10823827]; PNPLA3 [PMID 6361812, 8132483, 14598172]; SLC12A1 [PMID 7629105, 8640224, 10617769, 10823827, 12657561, 12739168]; SLC13A1 [PMID 10811962, 10823827, 11161786]; SLC13A2 [PMID 8946005, 8967342, 10823827, 12177002, 12445824]; SLC13A3 [PMID 10099705, 10794676, 10823827]; SLC13A4 [PMID 10535998, 10823827, 15607730]; SLC13A5 [PMID 8946005, 8967342, 10823827, 12177002, 12445824]; SLC17A1 [PMID 8815811, 10823827, 12750889, 12759754, 12811560]; SLC17A2 [PMID 8815811, 10823827, 12750889, 12759754, 12811560]; SLC17A3 [PMID 8815811, 10823827, 12750889, 12759754, 12811560]; SLC17A4 [PMID 8815811, 10823827, 12750889, 12759754, 12811560]; SLC17A6 [PMID 10823827, 11432869, 12811560, 15383652]; SLC17A7 [PMID 10823827, 11432869, 12811560, 15383652]; SLC17A8 [PMID 10823827, 11432869, 12811560, 15383652]; SLC20A1 [PMID 8815811, 10823827, 12750889, 12759754, 12811560]; SLC23A1 [PMID 10471399, 10556483, 10556521, 10631088, 10823827, 15705056]; SLC24A2 [PMID 9478004, 10484410, 10662833, 10823827, 11294880, 12379639 and 1 more]; SLC24A3 [PMID 9478004, 10484410, 10662833, 10823827, 11294880, 12379639 and 1 more].
SLC25A20 catalyses a step that follows the step catalysed by SLC27A2 [PMID 10479480, 10823827, 12856180, 15522816]; SLC27A3 [PMID 9878842, 10823827, 12856180, 15522816]; SLC27A4 [PMID 9878842, 10823827, 12856180, 15522816]; SLC27A5 [PMID 10479480, 10823827, 12856180, 15522816]; SLC33A1 [PMID 6361812, 8132483, 14598172]; SLC34A2 [PMID 8815811, 10823827, 12750889, 12759754, 12811560]; SLC34A3 [PMID 8815811, 10823827, 12750889, 12759754, 12811560]; SLC38A3 [PMID 10823827, 12845534, 18195088]; SLC38A5 [PMID 10823827, 12845534, 18195088]; SLC3A2 [PMID 10823827, 14770310]; SLC4A10 [PMID 10823827, 14722772]; SLC4A7 [PMID 10823827, 10993873, 11875267, 14722772]; SLC4A8 [PMID 10823827, 14722772]; SLC5A1 [PMID 1372904, 2490366, 7537337, 7789985, 8063771, 8559252 and 9 more]; SLC5A10 [PMID 1372904, 1415574, 7537337, 7789985, 8282810, 10823827 and 4 more]; SLC5A11 [PMID 1372904, 7537337, 7789985, 10823827, 12039040, 12133831 and 2 more]; SLC5A12 [PMID 1372904, 1415574, 7537337, 7789985, 8282810, 10823827 and 4 more]; SLC5A2 [PMID 1372904, 1415574, 7537337, 7789985, 8282810, 10823827 and 4 more]; SLC5A3 [PMID 1372904, 1415574, 2490366, 7537337, 7789985, 8063771 and 15 more]; SLC5A5 [PMID 1372904, 2490366, 7537337, 7789985, 8063771, 8559252 and 9 more]; SLC5A7 [PMID 10823827, 11027560, 11068039, 12675135]; SLC5A9 [PMID 1372904, 1415574, 7537337, 7789985, 8282810, 10823827 and 5 more]; SLC6A1 [PMID 10823827, 12719981]; SLC6A11 [PMID 10823827, 12719981]; SLC6A12 [PMID 10823827, 12719981].
SLC25A20 catalyses a step that follows the step catalysed by SLC6A13 [PMID 10823827, 12719981]; SLC6A2 [PMID 10823827, 12719981]; SLC6A3 [PMID 10823827, 12719981]; SLC6A4 [PMID 10823827, 12719981]; SLC6A5 [PMID 10823827, 12719981]; SLC6A6 [PMID 10823827, 12719981]; SLC6A7 [PMID 10823827, 12719981]; SLC6A8 [PMID 10823827, 12719981]; SLC7A11 [PMID 10823827, 14770310]; SLC8A2 [PMID 2484986, 10823827, 12406570]; SLC9A1 [PMID 2536298, 2581505, 7631746, 7759094, 8199403, 8595899 and 4 more]; SLC9A2 [PMID 2536298, 2581505, 7631746, 7759094, 8199403, 8595899 and 4 more]; SLC9A3 [PMID 2536298, 2581505, 7631746, 7759094, 8199403, 8595899 and 4 more]; SLC9A4 [PMID 2536298, 2581505, 7631746, 7759094, 8199403, 8595899 and 4 more]; SPR [PMID 1735445, 1988962, 2355017, 6361812, 7892212, 14598172]; TAFAZZIN [PMID 6361812, 8132483, 14598172].
SLC25A20 catalyses a step that precedes the step catalysed by ADSS2 [PMID 1592113, 10823827]; AGPAT4 [PMID 6361812, 8132483, 14598172]; ASNS [PMID 2564390, 2886907, 10823827]; ATP1A1 [PMID 8833915, 9159180, 10456317, 10823827]; ATP1A2 [PMID 8833915, 9159180, 10456317, 10823827]; ATP1A3 [PMID 8833915, 9159180, 10456317, 10823827]; ATP1A4 [PMID 8833915, 9159180, 10456317, 10823827]; ATP1B1 [PMID 8833915, 9159180, 10456317, 10823827]; ATP1B2 [PMID 8833915, 9159180, 10456317, 10823827]; ATP1B3 [PMID 8833915, 9159180, 10456317, 10823827]; ATP1B4 [PMID 8833915, 9159180, 10456317, 10823827]; BCAT1 [PMID 6933702, 9165094, 10823827]; CAD [PMID 2565865, 8619816, 10823827]; CPT1A [PMID 44, 1988962, 3955080, 7551818, 7977144, 8214594 and 39 more]; CPT1B [PMID 44, 1988962, 3955080, 7551818, 7977144, 8214594 and 39 more]; CPT1C [PMID 44, 1988962, 3955080, 7551818, 7977144, 8214594 and 31 more]; CPT2 [PMID 44, 1528846, 1988962, 3955080, 7551818, 7711730 and 35 more]; CRAT [PMID 977593, 3759988, 7829107, 14598172, 15464416]; CROT [PMID 2005, 7829107, 11356164, 15060085, 15464416, 20560540]; EGFR [PMID 6361812, 8132483, 14598172]; ELOVL2 [PMID 6361812, 8132483, 14598172]; ELOVL5 [PMID 6361812, 8132483, 14598172]; ELOVL6 [PMID 6361812, 8132483, 14598172]; ESCO1 [PMID 6361812, 8132483, 14598172]; ESCO2 [PMID 6361812, 8132483, 14598172].
SLC25A20 catalyses a step that precedes the step catalysed by FPGS [PMID 10777604, 10823827]; GAD1 [PMID 1924293, 8088791, 10823827]; GAD2 [PMID 1924293, 8088791, 10823827]; GCLC [PMID 10823827]; GCLM [PMID 10823827]; GLUL [PMID 10823827]; GOT1 [PMID 2225456, 3346220, 6930651, 7113743, 10823827, 15189131]; GPT [PMID 10823827, 11863375]; GPT2 [PMID 10823827, 11863375]; HIBCH [PMID 1968061, 10823827]; HYAL3 [PMID 6361812, 8132483, 14598172]; IDH1 [PMID 1735445, 1988962, 2355017, 6361812, 7892212, 14598172]; IDH2 [PMID 1735445, 1988962, 2355017, 6361812, 7892212, 14598172]; KYAT1 [PMID 8908429, 10559215, 10756023, 10823827]; LGSN [PMID 10823827]; LPGAT1 [PMID 6361812, 8132483, 14598172]; MBOAT2 [PMID 6361812, 8132483, 14598172]; MBOAT7 [PMID 6361812, 8132483, 14598172]; MTAP [PMID 2543672, 3091600, 8691743, 16000004]; NME1 [PMID 1968061, 3511062, 10823827]; NME1-NME2 [PMID 1968061, 3511062, 10823827]; NME2 [PMID 1968061, 3511062, 10823827]; NME3 [PMID 1968061, 3511062, 10823827]; NME4 [PMID 1968061, 3511062, 10823827]; NME5 [PMID 1968061, 3511062, 10823827].
SLC25A20 catalyses a step that precedes the step catalysed by NME6 [PMID 1968061, 3511062, 10823827]; NME7 [PMID 1968061, 3511062, 10823827]; OXSM [PMID 6361812, 8132483, 14598172]; PAICS [PMID 10823827]; PKLR [PMID 1968061, 3511062, 10823827]; PKM [PMID 1968061, 3511062, 10823827]; PNPLA3 [PMID 6361812, 8132483, 14598172]; PSAT1 [PMID 10823827, 12633500]; PYGB [PMID 3346228, 8691743]; PYGL [PMID 3346228, 8691743]; PYGM [PMID 3346228, 8691743]; SLC12A1 [PMID 7629105, 8640224, 10617769, 10823827, 12657561, 12739168]; SLC13A1 [PMID 10811962, 10823827, 11161786]; SLC13A2 [PMID 8946005, 8967342, 10823827, 12177002, 12445824]; SLC13A3 [PMID 10099705, 10794676, 10823827]; SLC13A4 [PMID 10535998, 10823827, 15607730]; SLC13A5 [PMID 8946005, 8967342, 10823827, 12177002, 12445824]; SLC17A1 [PMID 8815811, 10823827, 12750889, 12759754, 12811560]; SLC17A2 [PMID 8815811, 10823827, 12750889, 12759754, 12811560]; SLC17A3 [PMID 8815811, 10823827, 12750889, 12759754, 12811560]; SLC17A4 [PMID 8815811, 10823827, 12750889, 12759754, 12811560]; SLC17A6 [PMID 10823827, 11432869, 12811560, 15383652]; SLC17A7 [PMID 10823827, 11432869, 12811560, 15383652]; SLC17A8 [PMID 10823827, 11432869, 12811560, 15383652]; SLC20A1 [PMID 8815811, 10823827, 12750889, 12759754, 12811560].
SLC25A20 catalyses a step that precedes the step catalysed by SLC22A4 [PMID 12883891, 14598172]; SLC22A5 [PMID 9933568, 12827517, 12883891, 14598172]; SLC23A1 [PMID 10471399, 10556483, 10556521, 10631088, 10823827, 15705056]; SLC24A2 [PMID 9478004, 10484410, 10662833, 10823827, 11294880, 12379639 and 1 more]; SLC24A3 [PMID 9478004, 10484410, 10662833, 10823827, 11294880, 12379639 and 1 more]; SLC25A12 [PMID 10823827, 14598172]; SLC25A13 [PMID 10823827, 14598172]; SLC25A18 [PMID 10823827, 14598172]; SLC25A22 [PMID 10823827, 14598172]; SLC27A2 [PMID 10479480, 10823827, 12856180, 15522816]; SLC27A3 [PMID 9878842, 10823827, 12856180, 15522816]; SLC27A4 [PMID 9878842, 10823827, 12856180, 15522816]; SLC27A5 [PMID 10479480, 10823827, 12856180, 15522816]; SLC33A1 [PMID 6361812, 8132483, 14598172]; SLC34A2 [PMID 8815811, 10823827, 12750889, 12759754, 12811560]; SLC34A3 [PMID 8815811, 10823827, 12750889, 12759754, 12811560]; SLC38A3 [PMID 10823827, 12845534, 18195088]; SLC38A5 [PMID 10823827, 12845534, 18195088]; SLC3A2 [PMID 10823827, 14770310]; SLC4A10 [PMID 10823827, 14722772]; SLC4A7 [PMID 10823827, 10993873, 11875267, 14722772]; SLC4A8 [PMID 10823827, 14722772]; SLC5A1 [PMID 1372904, 2490366, 7537337, 7789985, 8063771, 8559252 and 9 more]; SLC5A10 [PMID 1372904, 1415574, 7537337, 7789985, 8282810, 10823827 and 4 more]; SLC5A11 [PMID 1372904, 7537337, 7789985, 10823827, 12039040, 12133831 and 2 more].
SLC25A20 catalyses a step that precedes the step catalysed by SLC5A12 [PMID 1372904, 1415574, 7537337, 7789985, 8282810, 10823827 and 4 more]; SLC5A2 [PMID 1372904, 1415574, 7537337, 7789985, 8282810, 10823827 and 4 more]; SLC5A3 [PMID 1372904, 1415574, 2490366, 7537337, 7789985, 8063771 and 15 more]; SLC5A5 [PMID 1372904, 2490366, 7537337, 7789985, 8063771, 8559252 and 9 more]; SLC5A7 [PMID 10823827, 11027560, 11068039, 12675135]; SLC5A9 [PMID 1372904, 1415574, 7537337, 7789985, 8282810, 10823827 and 5 more]; SLC6A1 [PMID 10823827, 12719981]; SLC6A11 [PMID 10823827, 12719981]; SLC6A12 [PMID 10823827, 12719981]; SLC6A13 [PMID 10823827, 12719981]; SLC6A2 [PMID 10823827, 12719981]; SLC6A3 [PMID 10823827, 12719981]; SLC6A4 [PMID 10823827, 12719981]; SLC6A5 [PMID 10823827, 12719981]; SLC6A6 [PMID 8010975, 10823827, 12719981]; SLC6A7 [PMID 10823827, 12719981]; SLC6A8 [PMID 10823827, 12719981]; SLC7A11 [PMID 10823827, 14770310]; SLC8A2 [PMID 2484986, 10823827, 12406570]; SLC9A1 [PMID 2536298, 2581505, 7631746, 7759094, 8199403, 8595899 and 4 more]; SLC9A2 [PMID 2536298, 2581505, 7631746, 7759094, 8199403, 8595899 and 4 more]; SLC9A3 [PMID 2536298, 2581505, 7631746, 7759094, 8199403, 8595899 and 4 more]; SLC9A4 [PMID 2536298, 2581505, 7631746, 7759094, 8199403, 8595899 and 4 more]; SLC9A7 [PMID 10823827, 11279194, 15522866]; SLC9A8 [PMID 10823827, 11279194, 15522866].
SLC25A20 catalyses a step that precedes the step catalysed by TAFAZZIN [PMID 6361812, 8132483, 14598172].
SLC25A20 controls transport of the chemical (2E)-hexadecenoylcarnitine; (9E)-octadec-9-enoylcarnitine; (R)-carnitine [PMID 14598172]; Alpha-Linolenyl carnitine; Hexacosanoyl Carnitine; L-aspartate(1-) [PMID 10823827]; L-glutamate(1-) [PMID 10823827]; Nervonyl carnitine; O-acetyl-L-carnitine [PMID 977593, 14598172]; O-butanoylcarnitine; O-heptadecanoylcarnitine [PMID 14598172]; O-palmitoyl-L-carnitine [PMID 9399886, 14598172]; Sodium [PMID 10823827]; Stearidonyl carnitine; Timnodonyl carnitine; dihomo-gamma-linolenyl carnitine; gamma-Linolenyl carnitine; hydrogenphosphate [PMID 8691743]; stearoylcarnitine [PMID 14598172]; tetracosatetraenoyl carnitine.